Signaling Pathways in Schizophrenia: emerging targets and therapeutic strategies
Signaling Pathways in Schizophrenia: emerging targets and therapeutic strategies. Caline S Karam, et al. Trends Pharmacol Sci. ;31(8):381-390. PMC3635536, F3

(A) Expression profile of nicotinic and muscarinic receptors within structures associated with schizophrenia (squares) and areas projecting to these structures. Green: excitatory receptors; Red: inhibitory receptor; MS: medial septum; NBM: nucleus basalis of meynert; MT: mesopontine tegmentum; SN substantia nigra pars compacta; VTA: ventral tegmental area. Although it has been very difficult to target specific muscarinic receptors with drugs, the recent identification of highly specific allosteric modulators of multiple receptor subtypes will make it possible to explore targeted pharmacotherapies. (B) Intracellular signaling associated with nicotinic receptor alpha 7 (nAChR α7) and the G-protein-coupled muscarinic receptor M1. nAChR α7 has high permeability for Ca2+ ions and channel opening promotes Ca2+ influx from the extracellular milieu and subsequent activation of Ca2+-associated signals. M1 signal is mediated by the Gq/11-PLC pathway, which includes activation of PKC and Ca2+-associated signaling. α7 agonists have shown potential promise in treating negative and cognitive symptoms, but rapid receptor desensitization makes this a difficult target.
